Caption: Proteins with the dose-independent response to INCYDE. Interactions and functional clusters of INCYDE-responsive proteins highlighted by String []; Color coding of proteins is denoted by functional designation given by GO and KEGG pathway enrichments; only the nine most relevant categories are highlighted. The line thickness indicates the strength of data support, the minimum required interaction score is 0.4 (medium confidence).
Paper: Arabidopsis Response to Inhibitor of Cytokinin Degradation INCYDE: Modulations of Cytokinin Signaling and Plant Proteome. Veronika Berková, et al. Plants (Basel). 2020 Nov;9(11):1563. PMC7698199, Figure 7
Pathway figure: Proteins with the dose-independent response to INCYDE
